Organism: Mus musculus
Source: CellChatDB v2

Ligand -> receptor pairs (+ joins subunits):
1. Apela -> Aplnr (secreted signaling; PMID 25995451)

Ligand-side genes: Apela (Apelin receptor early endogenous ligand)
Receptor genes: Aplnr (Apelin receptor)

Signalling family: APJ signalling